Organisms with evidence: Pimpinella anisum, Ocimum basilicum, Anethum foeniculum, Foeniculum vulgare
Source: PlantCyc 17.0

Reactions in order:
1. 4-coumaryl alcohol + acetyl-CoA => coumaryl acetate + coenzyme A (EC 2.3.1.224)
   no enzyme is linked to this step in the database
2. coumaryl acetate + NADPH => trans-anol + acetate + NADP+ (EC 1.1.1)
   enzyme: T-anol/isoeugenol synthase [Pimpinella anisum], encoded by AIS1; evidence: PMID 18987218. Note: A cDNA clone was isolated from Pimpinella anisum. The cDNA was recombinantly expressed in E.coli, followed by purification and characterization. The cDNA encoded a gene named AIS1. This enzyme is a NADPH dependent enzyme that can catalyze the conversion of coumaryl acetate into anol. Transcripts of AIS1 gene accumulated at higher levels in mature leaves than in young leaves.
3. S-adenosyl-L-methionine + trans-anol => trans-anethole + H+ + S-adenosyl-L-homocysteine (EC 2.1.1.279)
   enzyme: anol O-methyltransferase [Foeniculum vulgare], gene not recorded. Note: The cell free extracts of bitter fennel tissues contain O-methyltransferase activity which are able to methylate in vitro t-anol by using SAM as the methyl donor. This enzyme was purified and shown that different chemotypes having varying amounts of estragole and t-anethole were produced by speciifc enzymatic methylation of the substrates chavicol and t-anol respectively.
   enzyme: SAM: anol-O-methyltransferase [Pimpinella], gene not recorded; inhibited by S-adenosyl-L-homocysteine (competitive). Note: An enzyme was purified in vitro from leaf-differentiating callus culture of Pimpinella anisum, this enzyme was involved in the biosynthesis of epoxypseudoisoeugenol-2-methylbutanoate. trans-anol was the only substrate that this enzyme accepted indicating its specificity and obligatory metabolite between 4-coumaryl alcohol and trans-anethole is trans-anol.
   enzyme: SAM:t-anol/isoeugenol O-methyltransferase [Pimpinella anisum], encoded by AIMT1; evidence: PMID 18987218. Note: A cDNA clone was isolated from leaves from pimpinella anisum. The cDNA was recombinantly expressed in E.coli, followed by purification and characterization. The cDNA encoded a gene AIMT1. The enzyme catalyzes the conversion of t-enol or isoeugenol to t-anethole or methylisoeugenol by methylation of the para -OH group. The transcript is expressed at higher levels in mature leaves than younger leaves. AIMT1 bears 40% sequence identity with basil and clarkia phenylpropene O-methyltransferases

Genes (2): AIS1, AIMT1

Pathway name: t-anethole biosynthesis

Identifier: PWY-5867
Pathway class: Phenylpropanoid Derivative Biosynthesis
Expected taxonomic range: Viridiplantae
References: PMID 18987218

Summary:
The essential oils with complex volatiles in fruits of bitter fennel Foeniculum vulgare, has been used since antiquity for digestive disorders and as a flavoring agent in food and perfumery industry. Phenylpropenes are the volatiles found in glands and trichomes of fennel, they perform the function of emitting pollinating attractants. They also accumulate in vegetative tissues and act in plant defense. The phenylpropenes differ from each other in the moieties attached to the phenyl ring and in the position of the double bond in the prophenyl side chain [PMID 18987218].Isomers methylchavicol (estragole) and t-anethole are the major components of the bitter fennel essential oils. t-anethole and methylchavicol differ in the position of the double bond on the propenyl chain. t-anethole is also found in other plants like, Ocimum basilicum, Foeniculum vulgare sweet fennel and star anise. The precursors of these molecules are the phenylpropanoid derivatives.
